Relations of Homo sapiens LINC02541 in Comparative Toxicogenomics Database, through Pathway Commons

LINC02541 is affected by Lactic Acid [PMID 30851411]; N-Nitrosopyrrolidine [PMID 32234424]; S-(1,2-dichlorovinyl)-L-cysteine [PMID 35811015]; benzo[a]pyrene [PMID 32234424]; lipopolysaccharide [PMID 35811015]; sodium arsenite [PMID 34032870].